Organism: Homo sapiens
Source: DIANA-TarBase

Experimentally supported targets (118):
- ADNP (activity dependent neuroprotector homeobox)
- AFAP1 (actin filament associated protein 1)
- AGO2 (argonaute RISC catalytic component 2)
- AMER1 (APC membrane recruitment protein 1)
- ARHGAP12 (Rho GTPase activating protein 12)
- ARID2 (AT-rich interaction domain 2)
- ARRDC3 (arrestin domain containing 3)
- ASB1 (ankyrin repeat and SOCS box containing 1)
- ATP5MC2 (ATP synthase membrane subunit c locus 2)
- ATP6V0B (ATPase H+ transporting V0 subunit b)
- BCAS3 (BCAS3 microtubule associated cell migration factor)
- BCLAF1 (BCL2 associated transcription factor 1)
- BDP1 (BDP1 general transcription factor IIIB subunit)
- BEX1 (brain expressed X-linked 1)
- BTF3L4 (basic transcription factor 3 like 4)
- CAP1 (cyclase associated actin cytoskeleton regulatory protein 1)
- CD2AP (CD2 associated protein)
- CD81 (CD81 molecule)
- CNST (consortin, connexin sorting protein)
- COL6A1 (collagen type VI alpha 1 chain)
- COX7A2L (cytochrome c oxidase subunit 7A2 like)
- CPXM2 (carboxypeptidase X, M14 family member 2)
- CTCF (CCCTC-binding factor)
- CXCL12 (C-X-C motif chemokine ligand 12)
- CYP2R1 (cytochrome P450 family 2 subfamily R member 1)
- DDHD1 (DDHD domain containing 1)
- DDR2 (discoidin domain receptor tyrosine kinase 2)
- DENND4B (DENN domain containing 4B)
- DHX9 (DExH-box helicase 9)
- DIP2C (DIP2 acetate--CoA ligase C (putative))
- DUSP2 (dual specificity phosphatase 2)
- DUT (deoxyuridine triphosphatase)
- EIF4EBP1 (eukaryotic translation initiation factor 4E binding protein 1)
- ELK3 (ETS transcription factor ELK3)
- ENO1 (enolase 1)
- EPS8 (EGFR pathway substrate 8, signaling adaptor)
- FAM222B (family with sequence similarity 222 member B)
- FLT1 (fms related receptor tyrosine kinase 1)
- FOS (Fos proto-oncogene, AP-1 transcription factor subunit)
- FZD5 (frizzled class receptor 5)
- GNAI2 (G protein subunit alpha i2)
- GNAI3 (G protein subunit alpha i3)
- GNPDA1 (glucosamine-6-phosphate deaminase 1)
- GOLM1 (golgi membrane protein 1)
- HEBP1 (heme binding protein 1)
- HK1 (hexokinase 1)
- HLA-E (major histocompatibility complex, class I, E)
- HNRNPA1 (heterogeneous nuclear ribonucleoprotein A1)
- HNRNPUL2 (heterogeneous nuclear ribonucleoprotein U like 2)
- IREB2 (iron responsive element binding protein 2)
- IRF6 (interferon regulatory factor 6)
- JMJD1C (jumonji domain containing 1C)
- KCTD7 (potassium channel tetramerization domain containing 7)
- KDM2A (lysine demethylase 2A)
- LASP1 (LIM and SH3 protein 1)
- LRRC41 (leucine rich repeat containing 41)
- MAN1A2 (mannosidase alpha class 1A member 2)
- MAPK1 (mitogen-activated protein kinase 1)
- MARS1 (methionyl-tRNA synthetase 1)
- MCL1 (MCL1 apoptosis regulator, BCL2 family member)
- MKNK2 (MAPK interacting serine/threonine kinase 2)
- MOCOS (molybdenum cofactor sulfurase)
- MTR (5-methyltetrahydrofolate-homocysteine methyltransferase)
- NEXMIF (neurite extension and migration factor)
- NNT (nicotinamide nucleotide transhydrogenase)
- NPC1 (NPC intracellular cholesterol transporter 1)
- NPTN (neuroplastin)
- NUP155 (nucleoporin 155)
- PCGF3 (polycomb group ring finger 3)
- PHTF2 (putative homeodomain transcription factor 2)
- PIGO (phosphatidylinositol glycan anchor biosynthesis class O)
- PITPNA (phosphatidylinositol transfer protein alpha)
- PKM (pyruvate kinase M1/2)
- PLPP3 (phospholipid phosphatase 3)
- PLS3 (plastin 3)
- PRKG1 (protein kinase cGMP-dependent 1)
- PTBP3 (polypyrimidine tract binding protein 3)
- RAB3IP (RAB3A interacting protein)
- RFLNB (refilin B)
- RLIM (ring finger protein, LIM domain interacting)
- RNF216 (ring finger protein 216)
- SACS (sacsin molecular chaperone)
- SAP130 (Sin3A associated protein 130)
- SEMA4C (semaphorin 4C)
- SERPINB9 (serpin family B member 9)
- SHMT2 (serine hydroxymethyltransferase 2)
- SIX4 (SIX homeobox 4)
- SMAP2 (small ArfGAP2)
- SMG7 (SMG7 nonsense mediated mRNA decay factor)
- SMNDC1 (survival motor neuron domain containing 1)
- SNX2 (sorting nexin 2)
- SPON1 (spondin 1)
- SRRM2 (serine/arginine repetitive matrix 2)
- SSU72 (SSU72 homolog, RNA polymerase II CTD phosphatase)
- STRAP (serine/threonine kinase receptor associated protein)
- STT3A (STT3 oligosaccharyltransferase complex catalytic subunit A)
- SUPT16H (SPT16 homolog, facilitates chromatin remodeling subunit)
- SYNGAP1 (synaptic Ras GTPase activating protein 1)
- TAB2 (TGF-beta activated kinase 1 (MAP3K7) binding protein 2)
- TIMP2 (TIMP metallopeptidase inhibitor 2)
- TMEM50A (transmembrane protein 50A)
- TOP1 (DNA topoisomerase I)
- TPT1 (tumor protein, translationally-controlled 1)
- TRAF7 (TNF receptor associated factor 7)
- TRAPPC1 (trafficking protein particle complex subunit 1)
- TRIP12 (thyroid hormone receptor interactor 12)
- TTC3 (tetratricopeptide repeat domain 3)
- TTC39A (tetratricopeptide repeat domain 39A)
- USP42 (ubiquitin specific peptidase 42)
- VCAN (versican)
- WNK1 (WNK lysine deficient protein kinase 1)
- XPO4 (exportin 4)
- YBX1 (Y-box binding protein 1)
- ZC3H12C (zinc finger CCCH-type containing 12C)
- ZNF24 (zinc finger protein 24)
- ZNF426 (zinc finger protein 426)
- ZNF644 (zinc finger protein 644)
- ZNFX1 (zinc finger NFX1-type containing 1)

microRNA: hsa-miR-552-3p
